EC 2.7.11.6: [tyrosine 3-monooxygenase] kinase (BRENDA)

Protein:
- Rattus norvegicus [Pigeon 1986, Pigeon 1987]

Natural substrates and products:
- ATP + [tyrosine 3-monooxygenase] -> ADP + [tyrosine 3-monooxygenase] phosphate; Rattus norvegicus [Pigeon 1986, Pigeon 1987]

Substrates and products:
- ATP + [tyrosine 3-monooxygenase] -> ADP + [tyrosine 3-monooxygenase] phosphate (phosphorylation site: Ser-40); Rattus norvegicus [Pigeon 1987]
- ATP + [tyrosine 3-monooxygenase] -> ADP + [tyrosine 3-monooxygenase] phosphate (specific, incorporates 1 mol phosphate per mol enzyme tetramer); Rattus norvegicus [Pigeon 1987]

Metals and ions:
- no requirement for Ca2+; Rattus norvegicus [Pigeon 1986, Pigeon 1987]
- Mg2+ (requirement); Rattus norvegicus [Pigeon 1986]

Activators (+):
- no requirement for cAMP; Rattus norvegicus [Pigeon 1986, Pigeon 1987]

Inhibitors (-):
- no inhibition by EGTA; Rattus norvegicus [Pigeon 1986]

Source tissue:
- pheochromocytoma cell (from adrenal gland); Rattus norvegicus [Pigeon 1986, Pigeon 1987]

pH optimum:
- 7.2 (assay at); Rattus norvegicus [Pigeon 1986, Pigeon 1987]

Temperature optimum:
- 30 °C (assay at); Rattus norvegicus [Pigeon 1986, Pigeon 1987]

Purification:
- partial, during purification the kinase remains associated with its substrate; Rattus norvegicus [Pigeon 1986]

References:
[Pigeon 1986] Pigeon, D.; Drissi-Daoudi, R.; Gros, F.; Thibault, J. Copurification of tyrosine hydroxylase from rat pheochromocytoma, with a protein kinase activity (1986), C. R. Acad. Sci. Paris Ser. 3, 302, 435-438.
[Pigeon 1987] Pigeon, D.; Ferrara, P.; Gros, F.; Thibault, J. Rat pheochromocytoma tyrosine hydroxylase is phosphorylated on serine 40 by an associated protein kinase (1987), J. Biol. Chem., 262, 6155-6158.